One subsystem of iECW_1372, a genome-scale metabolic model of Escherichia coli W: 140 reactions and 77 genes.

1. 2',3'-cyclic-nucleotide phosphodiesterase (UMP) (periplasm), EC 3.1.4.16
   2',3'-Cyclic UMP + H2O → 3 UMP + H+  (periplasm)
   Genes: cpdB [ECW_m4577]

2. 3'-nucleotidase (UMP) (periplasm), EC 3.1.3.6
   3 UMP + H2O → Phosphate + Uridine  (periplasm)
   Genes: cpdB [ECW_m4577]

3. 2',3'-cyclic-nucleotide phosphodiesterase (CMP) (periplasm), EC 3.1.4.16
   2',3'-Cyclic CMP + H2O → 3 CMP + H+  (periplasm)
   Genes: cpdB [ECW_m4577]

4. 3'-nucleotidase (CMP) (periplasm), EC 3.1.3.6
   3 CMP + H2O → Cytidine + Phosphate  (periplasm)
   Genes: cpdB [ECW_m4577]

5. 2',3'-cyclic-nucleotide phosphodiesterase (AMP) (periplasm), EC 3.1.4.16
   2',3'-Cyclic AMP + H2O → 3 AMP + H+  (periplasm)
   Genes: cpdB [ECW_m4577]

6. 3'-nucleotidase (AMP) (periplasm), EC 3.1.3.6
   3 AMP + H2O → Adenosine + Phosphate  (periplasm)
   Genes: cpdB [ECW_m4577]

7. 2',3'-cyclic-nucleotide phosphodiesterase (GMP) (periplasm), EC 3.1.4.16
   2',3'-Cyclic GMP + H2O → Guanosine 3 phosphate + H+  (periplasm)
   Genes: cpdB [ECW_m4577]

8. 3'-nucleotidase (GMP) (periplasm), EC 3.1.3.6
   Guanosine 3 phosphate + H2O → Guanosine + Phosphate  (periplasm)
   Genes: cpdB [ECW_m4577]

9. Adenylate kinase, EC 2.7.4.3
   AMP + ATP ⇌ 2 ADP  (cytosol)
   Genes: adk [ECW_m0546]

10. Adentylate kinase (GTP), EC 2.7.4.10, 2.7.4.4
   AMP + GTP ⇌ ADP + GDP  (cytosol)
   Genes: adk [ECW_m0546]

11. Adenylate cyclase, EC 4.6.1.1
   ATP → CAMP + Diphosphate  (cytosol)
   Genes: cyaA [ECW_m4107]

12. 3',5'-cyclic-nucleotide phosphodiesterase, EC 3.1.4.53, 3.1.4.17
   CAMP + H2O → AMP + H+  (cytosol)
   Genes: dos [ECW_m1617]

13. ADPribose diphosphatase, EC 3.6.1.13
   ADPribose + H2O → AMP + 2 H+ + Alpha-D-Ribose 5-phosphate  (cytosol)
   Genes: nudE [ECW_m3652] or nudF [ECW_m3300]

14. AMP nucleosidase, EC 3.2.2.4
   AMP + H2O → Adenine + Alpha-D-Ribose 5-phosphate  (cytosol)
   Genes: amn [ECW_m2154]

15. Adenine deaminase, EC 3.5.4.2
   Adenine + H2O + H+ → Hypoxanthine + Ammonium  (cytosol)
   Genes: ade [ECW_m3963]

16. Hypoxanthine dehydrogenase, EC 1.17.1.4
   H2O + Hypoxanthine + NAD+ → H+ + NADH + Xanthine  (cytosol)
   Genes: xdhA [ECW_m3119] and xdhB [ECW_m3120] and xdhC [ECW_m3121]

17. Xanthine dehydrogenase, EC 1.17.1.4
   H2O + NAD+ + Xanthine → H+ + NADH + Urate  (cytosol)
   Genes: xdhA [ECW_m3119] and xdhB [ECW_m3120] and xdhC [ECW_m3121]

18. Xanthine phosphoribosyltransferase, EC 2.4.2.8, 2.4.2.22
   5-Phospho-alpha-D-ribose 1-diphosphate + Xanthine → Diphosphate + Xanthosine 5'-phosphate  (cytosol)
   Genes: gpt [ECW_m0352]

19. 5'-nucleotidase (XMP), EC 3.1.3.5
   H2O + Xanthosine 5'-phosphate → Phosphate + Xanthosine  (cytosol)
   Genes: surE [ECW_m2950]

20. Xanthosine hydrolase, EC 3.2.2.1
   H2O + Xanthosine → D-Ribose + Xanthine  (cytosol)
   Genes: rihC [ECW_m0029]

21. Purine-nucleoside phosphorylase (Xanthosine), EC 2.4.2.1, 2.4.2.-
   Phosphate + Xanthosine ⇌ Alpha-D-Ribose 1-phosphate + Xanthine  (cytosol)
   Genes: xapA

22. Pyrimidine-nucleoside phosphorylase (uracil), EC 2.4.2.3, 2.4.2.2
   Phosphate + Uridine ⇌ Alpha-D-Ribose 1-phosphate + Uracil  (cytosol)
   Genes: udp [ECW_m4133]

23. Purine-nucleoside phosphorylase (Adenosine), EC 2.4.2.1
   Adenosine + Phosphate ⇌ Adenine + Alpha-D-Ribose 1-phosphate  (cytosol)
   Genes: deoD [ECW_m4746]

24. Adenine phosphoribosyltransferase, EC 2.4.2.8, 2.4.2.7
   Adenine + 5-Phospho-alpha-D-ribose 1-diphosphate → AMP + Diphosphate  (cytosol)
   Genes: apt [ECW_m0541]

25. Purine-nucleoside phosphorylase (Deoxyadenosine), EC 2.4.2.1
   Deoxyadenosine + Phosphate ⇌ 2-Deoxy-D-ribose 1-phosphate + Adenine  (cytosol)
   Genes: deoD [ECW_m4746]

26. Deoxyuridine phosphorylase, EC 2.4.2.3, 2.4.2.1, 2.4.2.4, 2.4.2.2
   Deoxyuridine + Phosphate ⇌ 2-Deoxy-D-ribose 1-phosphate + Uracil  (cytosol)
   Genes: deoA [ECW_m4744] or deoD [ECW_m4746]

27. Thymidine phosphorylase, EC 2.4.2.4, 2.4.2.2
   Phosphate + Thymidine ⇌ 2-Deoxy-D-ribose 1-phosphate + Thymine  (cytosol)
   Genes: deoA [ECW_m4744]

28. Purine-nucleoside phosphorylase (Deoxyguanosine), EC 2.4.2.1, 2.4.2.4
   Deoxyguanosine + Phosphate ⇌ 2-Deoxy-D-ribose 1-phosphate + Guanine  (cytosol)
   Genes: deoD [ECW_m4746]

29. Purine-nucleoside phosphorylase (Deoxyinosine), EC 2.4.2.1, 2.4.2.4
   Deoxyinosine + Phosphate ⇌ 2-Deoxy-D-ribose 1-phosphate + Hypoxanthine  (cytosol)
   Genes: deoD [ECW_m4746]

30. Hypoxanthine phosphoribosyltransferase (Hypoxanthine), EC 2.4.2.8
   Hypoxanthine + 5-Phospho-alpha-D-ribose 1-diphosphate → IMP + Diphosphate  (cytosol)
   Genes: gpt [ECW_m0352] or hpt [ECW_m0122]

31. 5'-nucleotidase (IMP), EC 3.1.3.5, 3.1.3.99
   H2O + IMP → Inosine + Phosphate  (cytosol)
   Genes: surE [ECW_m2950]

32. Inosine hydrolase, EC 3.2.2.8, 3.2.2.2, 3.2.2.1
   H2O + Inosine → Hypoxanthine + D-Ribose  (cytosol)
   Genes: rihC [ECW_m0029]

33. Purine-nucleoside phosphorylase (Inosine), EC 2.4.2.15, 2.4.2.1
   Inosine + Phosphate ⇌ Hypoxanthine + Alpha-D-Ribose 1-phosphate  (cytosol)
   Genes: deoD [ECW_m4746]

34. Purine-nucleoside phosphorylase (Guanosine), EC 2.4.2.15, 2.4.2.1
   Guanosine + Phosphate ⇌ Guanine + Alpha-D-Ribose 1-phosphate  (cytosol)
   Genes: deoD [ECW_m4746]

35. Guanine deaminase, EC 3.5.4.3
   Guanine + H2O + H+ → Ammonium + Xanthine  (cytosol)
   Genes: guaD [ECW_m3136]

36. Guanine phosphoribosyltransferase, EC 2.4.2.8, 2.4.2.7, 2.4.2.22
   Guanine + 5-Phospho-alpha-D-ribose 1-diphosphate → GMP + Diphosphate  (cytosol)
   Genes: gpt [ECW_m0352] or hpt [ECW_m0122]

37. Guanylate kinase (GMP:ATP), EC 2.7.4.8
   ATP + GMP ⇌ ADP + GDP  (cytosol)
   Genes: gmk [ECW_m3924]

38. 5'-nucleotidase (GMP), EC 3.1.3.5
   GMP + H2O → Guanosine + Phosphate  (cytosol)
   Genes: surE [ECW_m2950]

39. Guanosine kinase, EC 2.7.1.73
   ATP + Guanosine → ADP + GMP + H+  (cytosol)
   Genes: gsk [ECW_m0549]

40. Insosine kinase, EC 2.7.1.73
   ATP + Inosine → ADP + H+ + IMP  (cytosol)
   Genes: gsk [ECW_m0549]

41. Dihydrouracil dehydrogenase (NAD), EC 1.3.1.1
   5,6-dihydrouracil + NAD+ ⇌ H+ + NADH + Uracil  (cytosol)
   Genes: yeiA [ECW_m2348] and yeiT [ECW_m2347]

42. Pyrimidine oxygenase
   H+ + NADH + O2 + Uracil → NAD+ + Ureidoacrylate peracid  (cytosol)
   Genes: rutA [ECW_m1122] and rutF [ECW_m1117]

43. Peroxyureidoacrylate hydrolase, EC 3.5.1.110
   H2O + Ureidoacrylate peracid → Carbamate + H+ + Peroxyaminoacrylate  (cytosol)
   Genes: rutB [ECW_m1121]

44. Carbamate deaminase, EC 4.2.1.104, 3.5.1.110
   Carbamate + 2 H+ → CO2 + Ammonium  (cytosol)
   Genes: none (spontaneous)

45. Peroxyaminoacrylate reductase
   NADH + Peroxyaminoacrylate → 3-Aminoacrylate + H2O + NAD+  (cytosol)
   Genes: rutC [ECW_m1120]

46. 3-aminoacrylate hydrolase, EC 3.5.1.-
   3-Aminoacrylate + H2O + H+ → Malonate semialdehyde + Ammonium  (cytosol)
   Genes: rutD [ECW_m1119]

47. Malonic semialdehyde reductase, EC 1.1.1.298, 1.1.1.-
   H+ + Malonate semialdehyde + NADPH → 3-Hydroxypropanoate + NADP+  (cytosol)
   Genes: rutE [ECW_m1118] or ydfG [ECW_m1675]

48. Uracil phosphoribosyltransferase, EC 2.4.2.9
   5-Phospho-alpha-D-ribose 1-diphosphate + Uracil → Diphosphate + UMP  (cytosol)
   Genes: upp [ECW_m2721]

49. 5'-nucleotidase (UMP), EC 3.1.3.5
   H2O + UMP → Phosphate + Uridine  (cytosol)
   Genes: surE [ECW_m2950] or yjjG [ECW_m4735]

50. Uridine kinase (GTP:Uridine), EC 2.7.1.48
   GTP + Uridine → GDP + H+ + UMP  (cytosol)
   Genes: udk [ECW_m2225]

51. UMP kinase, EC 2.7.4.4, 2.7.4.22, 2.7.4.14
   ATP + UMP ⇌ ADP + UDP  (cytosol)
   Genes: cmk [ECW_m1020] or pyrH [ECW_m0167]

52. ATP amine hydrolysis (spontaneous), EC 3.5.4.17, 3.5.4.18
   ATP + H2O + H+ → ITP + Ammonium  (cytosol)
   Genes: none (spontaneous)

53. Adentylate kinase (ITP)
   AMP + ITP ⇌ ADP + IDP  (cytosol)
   Genes: adk [ECW_m0546]

54. Nucleoside-triphosphatase (ITP), EC 3.6.1.5
   H2O + ITP → H+ + IDP + Phosphate  (cytosol)
   Genes: rsgA [ECW_m4523] or yjjX [ECW_m4756]

55. Nucleoside triphosphate pyrophosphorylase (itp), EC 3.6.1.8, 3.6.1.-, 3.6.1.9
   H2O + ITP → H+ + IMP + Diphosphate  (cytosol)
   Genes: rdgB [ECW_m3212]

56. Ap4A synthetase, EC 2.7.7
   2 ATP + H+ → P1,P4-Bis(5'-adenosyl) tetraphosphate + Diphosphate  (cytosol)
   Genes: lysU [ECW_m4490]

57. Ap4A hydrolase, EC 3.6.1.41
   P1,P4-Bis(5'-adenosyl) tetraphosphate + H2O → 2 ADP + 2 H+  (cytosol)
   Genes: apaH [ECW_m0049]

58. Ap5A hydrolase, EC 3.6.1.61
   P1,P5-Bis(5'-adenosyl) pentaphosphate + H2O → ADP + ATP + 2 H+  (cytosol)
   Genes: apaH [ECW_m0049]

59. CMP nucleosidase, EC 3.2.2.10
   CMP + H2O → Cytosine + Alpha-D-Ribose 5-phosphate  (cytosol)

60. Cytosine deaminase, EC 3.5.4.1
   Cytosine + H2O + H+ → Ammonium + Uracil  (cytosol)
   Genes: codA [ECW_m0415]

61. Cytidylate kinase (CMP), EC 2.7.4.25, 2.7.4.14
   ATP + CMP ⇌ ADP + CDP  (cytosol)
   Genes: cmk [ECW_m1020]

62. Nucleoside-diphosphate kinase (ATP:CDP), EC 2.7.4.6
   ATP + CDP ⇌ ADP + CTP  (cytosol)
   Genes: ndk [ECW_m2743] or adk [ECW_m0546]

63. Nucleoside-triphosphatase (CTP), EC 3.6.1.5, 3.6.1.15
   CTP + H2O → CDP + H+ + Phosphate  (cytosol)
   Genes: rsgA [ECW_m4523]

64. Ribonucleoside-diphosphate reductase (CDP), EC 1.17.4.1
   CDP + Reduced thioredoxin → DCDP + H2O + Oxidized thioredoxin  (cytosol)
   Genes: ((nrdA [ECW_m2429] and nrdB [ECW_m2430]) and trxA [ECW_m4079]) or ((nrdA [ECW_m2429] and nrdB [ECW_m2430]) and trxC [ECW_m2811])

65. Cytidylate kinase (dCMP), EC 2.7.4.13, 2.7.4.14, 2.7.4.25
   ATP + DCMP ⇌ ADP + DCDP  (cytosol)
   Genes: cmk [ECW_m1020]

66. Nucleoside-diphosphate kinase (ATP:dCDP), EC 2.7.4.6
   ATP + DCDP ⇌ ADP + DCTP  (cytosol)
   Genes: adk [ECW_m0546] or ndk [ECW_m2743]

67. DCTP deaminase, EC 3.5.4.13
   DCTP + H2O + H+ → DUTP + Ammonium  (cytosol)
   Genes: dcd [ECW_m2224]

68. DUTP diphosphatase, EC 3.6.1.-, 3.6.1.23, 3.6.1.9
   DUTP + H2O → DUMP + H+ + Diphosphate  (cytosol)
   Genes: dut [ECW_m3916] or nudI [ECW_m2442]

69. 5'-nucleotidase (dUMP), EC 3.1.3.5, 3.1.3.89
   DUMP + H2O → Deoxyuridine + Phosphate  (cytosol)
   Genes: yfbR [ECW_m2480] or surE [ECW_m2950] or yjjG [ECW_m4735]

70. Deoxyuridine kinase (ATP:Deoxyuridine), EC 2.7.1.145, 2.7.1.21
   ATP + Deoxyuridine → ADP + DUMP + H+  (cytosol)
   Genes: tdk [ECW_m1330]

71. Thymidylate synthase, EC 2.1.1.45
   DUMP + 5,10-Methylenetetrahydrofolate → 7,8-Dihydrofolate + DTMP  (cytosol)
   Genes: thyA [ECW_m3069]

72. DTMP kinase, EC 2.7.4.13, 2.7.4.12, 2.7.4.9
   ATP + DTMP ⇌ ADP + DTDP  (cytosol)
   Genes: tmk [ECW_m1206]

73. Nucleoside-diphosphate kinase (ATP:dTDP), EC 2.7.4.6
   ATP + DTDP ⇌ ADP + DTTP  (cytosol)
   Genes: adk [ECW_m0546] or ndk [ECW_m2743]

74. Nucleoside triphosphate pyrophosphorylase (dttp), EC 3.6.1.19, 3.6.1.9
   DTTP + H2O → DTMP + H+ + Diphosphate  (cytosol)
   Genes: mazG [ECW_m2990] or nudI [ECW_m2442]

75. 5'-nucleotidase (dTMP), EC 3.1.3.35, 3.1.3.89, 3.1.3.5
   DTMP + H2O → Phosphate + Thymidine  (cytosol)
   Genes: yfbR [ECW_m2480] or surE [ECW_m2950] or yjjG [ECW_m4735]

76. Thymidine kinase (ATP:thymidine), EC 2.7.1.145, 2.7.1.21
   ATP + Thymidine → ADP + DTMP + H+  (cytosol)
   Genes: tdk [ECW_m1330]

77. Uridylate kinase (dUMP), EC 2.7.4.13, 2.7.4.4, 2.7.4.9
   ATP + DUMP ⇌ ADP + DUDP  (cytosol)
   Genes: pyrH [ECW_m0167]

78. Nucleoside-diphosphate kinase (ATP:dUDP), EC 2.7.4.6
   ATP + DUDP ⇌ ADP + DUTP  (cytosol)
   Genes: ndk [ECW_m2743] or adk [ECW_m0546]

79. Nucleoside triphosphate pyrophosphorylase (dctp), EC 3.6.1.9, 3.6.1.12, 3.6.1.65
   DCTP + H2O → DCMP + H+ + Diphosphate  (cytosol)
   Genes: mazG [ECW_m2990] or nudI [ECW_m2442] or nudG [ECW_m1928]

80. 5'-nucleotidase (dCMP), EC 3.1.3.5, 3.1.3.89
   DCMP + H2O → Deoxycytidine + Phosphate  (cytosol)
   Genes: surE [ECW_m2950] or yfbR [ECW_m2480]

81. Deoxycytidine deaminase, EC 3.5.4.5
   Deoxycytidine + H2O + H+ → Deoxyuridine + Ammonium  (cytosol)
   Genes: cdd [ECW_m2344]

82. Ribonucleoside-diphosphate reductase (CDP) (glutaredoxin)
   CDP + Glutaredoxin (reduced) → DCDP + Glutaredoxin (oxidized) + H2O  (cytosol)
   Genes: (grxA [ECW_m0957] and (nrdE [ECW_m2872] and nrdF [ECW_m2873])) or (grxC [ECW_m3889] and (nrdE [ECW_m2872] and nrdF [ECW_m2873])) or (grxD [ECW_m1821] and (nrdE [ECW_m2872] and nrdF [ECW_m2873])) or (grxB [ECW_m1171] and (nrdE [ECW_m2872] and nrdF [ECW_m2873]))

83. Nucleoside triphosphate pyrophosphorylase (ctp), EC 3.6.1.8, 3.6.1.9, 3.6.1.65
   CTP + H2O → CMP + H+ + Diphosphate  (cytosol)
   Genes: nudG [ECW_m1928] or mazG [ECW_m2990]

84. Ribonucleoside-triphosphate reductase (CTP) (flavodoxin)
   CTP + 2 Flavodoxin reduced + 2 H+ → DCTP + 2 Flavodoxin semi oxidized + H2O  (cytosol)
   Genes: (fldA [ECW_m0737] and fpr [ECW_m4276] and nrdD [ECW_m4599] and nrdG [ECW_m4598]) or (fldB [ECW_m3148] and fpr [ECW_m4276] and nrdD [ECW_m4599] and nrdG [ECW_m4598]) or (fldA [ECW_m0737] and nrdD [ECW_m4599]) or (fldB [ECW_m3148] and nrdD [ECW_m4599])

85. Gp4G hydrolase
   P1,P4-Bis(5'-guanosyl) tetraphosphate + H2O → 2 GDP + 2 H+  (cytosol)
   Genes: apaH [ECW_m0049]

86. Guanylate cyclase, EC 4.6.1.2, 4.6.1.1
   GTP → 3',5'-Cyclic GMP + Diphosphate  (cytosol)

87. 3',5'-cyclic-nucleotide phosphodiesterase, EC 3.1.4.35, 3.1.4.17
   3',5'-Cyclic GMP + H2O → GMP + H+  (cytosol)
   Genes: dos [ECW_m1617]

88. GTP amine hydrolysis (spontaneous)
   GTP + H2O + H+ → Ammonium + XTP  (cytosol)
   Genes: none (spontaneous)

89. Nucleoside-triphosphatase (XTP), EC 3.6.1
   H2O + XTP → H+ + Phosphate + XDP  (cytosol)
   Genes: yjjX [ECW_m4756]

90. Nucleoside triphosphate pyrophosphorylase (xtp), EC 3.6.1.66, 3.6.1.-
   H2O + XTP → H+ + Diphosphate + Xanthosine 5'-phosphate  (cytosol)
   Genes: rdgB [ECW_m3212]

91. Nucleoside-diphosphate kinase (ATP:GDP), EC 2.7.4.6
   ATP + GDP ⇌ ADP + GTP  (cytosol)
   Genes: adk [ECW_m0546] or ndk [ECW_m2743]

92. Nucleoside-diphosphate kinase (ATP:UDP), EC 2.7.4.6
   ATP + UDP ⇌ ADP + UTP  (cytosol)
   Genes: adk [ECW_m0546] or ndk [ECW_m2743]

93. Nucleoside triphosphate pyrophosphorylase (utp), EC 3.6.1.8, 3.6.1.9
   H2O + UTP → H+ + Diphosphate + UMP  (cytosol)
   Genes: mazG [ECW_m2990]

94. Ribonucleoside-triphosphate reductase (UTP) (flavodoxin)
   2 Flavodoxin reduced + 2 H+ + UTP → DUTP + 2 Flavodoxin semi oxidized + H2O  (cytosol)
   Genes: (fldA [ECW_m0737] and fpr [ECW_m4276] and nrdD [ECW_m4599] and nrdG [ECW_m4598]) or (fldB [ECW_m3148] and fpr [ECW_m4276] and nrdD [ECW_m4599] and nrdG [ECW_m4598]) or (fldA [ECW_m0737] and nrdD [ECW_m4599]) or (fldB [ECW_m3148] and nrdD [ECW_m4599])

95. 5'-nucleotidase (XMP), EC 3.1.3.5
   H2O + Xanthosine 5'-phosphate → Phosphate + Xanthosine  (periplasm)
   Genes: ushA [ECW_m0552] or aphA [ECW_m4420]

96. 5'-nucleotidase (IMP), EC 3.1.3.5, 3.1.3.99
   H2O + IMP → Inosine + Phosphate  (periplasm)
   Genes: ushA [ECW_m0552] or aphA [ECW_m4420]

97. 5'-nucleotidase (dIMP) (periplasm)
   DIMP C10H12N4O7P + H2O → Deoxyinosine + Phosphate  (periplasm)
   Genes: ushA [ECW_m0552] or aphA [ECW_m4420]

98. 5'-nucleotidase (dUMP), EC 3.1.3.5, 3.1.3.89
   DUMP + H2O → Deoxyuridine + Phosphate  (periplasm)
   Genes: ushA [ECW_m0552] or aphA [ECW_m4420]

99. 5'-nucleotidase (UMP), EC 3.1.3.5
   H2O + UMP → Phosphate + Uridine  (periplasm)
   Genes: ushA [ECW_m0552] or aphA [ECW_m4420]

100. 5'-nucleotidase (dCMP), EC 3.1.3.5, 3.1.3.89
   DCMP + H2O → Deoxycytidine + Phosphate  (periplasm)
   Genes: ushA [ECW_m0552] or aphA [ECW_m4420]

101. 5'-nucleotidase (CMP), EC 3.1.3.5, 3.1.3.91
   CMP + H2O → Cytidine + Phosphate  (cytosol)
   Genes: surE [ECW_m2950]

102. Cytidine deaminase, EC 3.5.4.5
   Cytidine + H2O + H+ → Ammonium + Uridine  (cytosol)
   Genes: cdd [ECW_m2344]

103. Cytidine kinase (GTP), EC 2.7.1.48, 2.7.1.213
   Cytidine + GTP → CMP + GDP + H+  (cytosol)
   Genes: udk [ECW_m2225]

104. 5'-nucleotidase (CMP), EC 3.1.3.5, 3.1.3.91
   CMP + H2O → Cytidine + Phosphate  (periplasm)
   Genes: ushA [ECW_m0552] or aphA [ECW_m4420]

105. 5'-nucleotidase (dTMP), EC 3.1.3.35, 3.1.3.89, 3.1.3.5
   DTMP + H2O → Phosphate + Thymidine  (periplasm)
   Genes: ushA [ECW_m0552] or aphA [ECW_m4420]

106. 5'-nucleotidase (dAMP), EC 3.1.3.5, 3.1.3.89
   DAMP + H2O → Deoxyadenosine + Phosphate  (periplasm)
   Genes: ushA [ECW_m0552] or aphA [ECW_m4420]

107. Nicotinate-nucleotide adenylyltransferase, EC 2.7.7.18, 2.7.7.1
   ATP + H+ + Nicotinate D-ribonucleotide ⇌ Deamino-NAD+ + Diphosphate  (cytosol)
   Genes: nadD [ECW_m0693]

108. 5'-nucleotidase (AMP), EC 3.1.3.5
   AMP + H2O → Adenosine + Phosphate  (cytosol)
   Genes: surE [ECW_m2950]

109. Adenosine deaminase, EC 3.5.4.4
   Adenosine + H2O + H+ → Inosine + Ammonium  (cytosol)
   Genes: add [ECW_m1789]

110. Adenosine kinase, EC 2.7.1.74, 2.7.1.20
   Adenosine + ATP → ADP + AMP + H+  (cytosol)
   Genes: adk [ECW_m0546]

111. 5'-nucleotidase (AMP), EC 3.1.3.5
   AMP + H2O → Adenosine + Phosphate  (periplasm)
   Genes: ushA [ECW_m0552] or aphA [ECW_m4420]

112. 5'-nucleotidase (dGMP), EC 3.1.3.5, 3.1.3.89
   DGMP + H2O → Deoxyguanosine + Phosphate  (periplasm)
   Genes: ushA [ECW_m0552] or aphA [ECW_m4420]

113. 5'-nucleotidase (GMP), EC 3.1.3.5
   GMP + H2O → Guanosine + Phosphate  (periplasm)
   Genes: ushA [ECW_m0552] or aphA [ECW_m4420]

114. Nucleoside triphosphate tripolyhydrolase
   GTP + H2O → Guanosine + Inorganic triphosphate  (cytosol)
   Genes: dgt [ECW_m0157]

115. Nucleoside-triphosphatase (GTP), EC 3.6.1.5, 3.6.5.5, 3.6.1.15, 3.6.5.3, 3.6.5.1, 3.6.5.2, 3.6.5.6, 3.6.5.4
   GTP + H2O → GDP + H+ + Phosphate  (cytosol)
   Genes: rsgA [ECW_m4523]

116. Nucleoside-triphosphatase (GTP) (periplasm), EC 3.6.1.5, 3.6.5.5, 3.6.1.15, 3.6.5.3, 3.6.5.1, 3.6.5.2, 3.6.5.6, 3.6.5.4
   GTP + H2O → GDP + H+ + Phosphate  (periplasm)
   Genes: appA [ECW_m1091]

117. Nucleoside triphosphate pyrophosphorylase (gtp), EC 3.6.1.8, 3.6.1.-, 3.6.1.9
   GTP + H2O → GMP + H+ + Diphosphate  (cytosol)
   Genes: mutT [ECW_m0098] or mazG [ECW_m2990]

118. Nucleoside triphosphate pyrophosphorylase (atp), EC 3.6.1.8, 3.6.1.9
   ATP + H2O → AMP + H+ + Diphosphate  (cytosol)
   Genes: mazG [ECW_m2990]

119. Ribonucleoside-triphosphate reductase (ATP) (flavodoxin)
   ATP + 2 Flavodoxin reduced + 2 H+ → DATP + 2 Flavodoxin semi oxidized + H2O  (cytosol)
   Genes: (fldA [ECW_m0737] and fpr [ECW_m4276] and nrdD [ECW_m4599] and nrdG [ECW_m4598]) or (fldB [ECW_m3148] and fpr [ECW_m4276] and nrdD [ECW_m4599] and nrdG [ECW_m4598]) or (fldA [ECW_m0737] and nrdD [ECW_m4599]) or (fldB [ECW_m3148] and nrdD [ECW_m4599])

120. DATP amine hydrolysis (spontaneous)
   DATP + H2O + H+ → DITP(4-) + Ammonium  (cytosol)
   Genes: none (spontaneous)

121. Nucleoside-triphosphatase (dITP)
   DITP(4-) + H2O → DIDP; 2'-deoxyinosine-5'-diphosphate(3-) + H+ + Phosphate  (cytosol)
   Genes: yjjX [ECW_m4756]

122. Nucleoside triphosphate pyrophosphorylase (ditp), EC 3.6.1.66, 3.6.1.-
   DITP(4-) + H2O → DIMP C10H12N4O7P + H+ + Diphosphate  (cytosol)
   Genes: rdgB [ECW_m3212]

123. 5'-nucleotidase (dIMP)
   DIMP C10H12N4O7P + H2O → Deoxyinosine + Phosphate  (cytosol)
   Genes: yfbR [ECW_m2480] or surE [ECW_m2950]

124. Nucleoside-diphosphate kinase (ATP:dADP), EC 2.7.4.6
   ATP + DADP ⇌ ADP + DATP  (cytosol)
   Genes: adk [ECW_m0546] or ndk [ECW_m2743]

125. Nucleoside triphosphate pyrophosphorylase (datp), EC 3.6.1.19, 3.6.1.9
   DATP + H2O → DAMP + H+ + Diphosphate  (cytosol)
   Genes: mazG [ECW_m2990] or nudB [ECW_m2041]

126. Deoxyadenylate kinase, EC 2.7.4.11, 2.7.4.13, 2.7.4.3
   ATP + DAMP ⇌ ADP + DADP  (cytosol)
   Genes: adk [ECW_m0546]

127. 5'-nucleotidase (dAMP), EC 3.1.3.5, 3.1.3.89
   DAMP + H2O → Deoxyadenosine + Phosphate  (cytosol)
   Genes: yfbR [ECW_m2480] or surE [ECW_m2950]

128. Deoxyadenosine deaminase, EC 3.5.4.4
   Deoxyadenosine + H2O + H+ → Deoxyinosine + Ammonium  (cytosol)
   Genes: add [ECW_m1789]

129. Ribonucleoside-triphosphate reductase (GTP) (flavodoxin)
   2 Flavodoxin reduced + GTP + 2 H+ → DGTP + 2 Flavodoxin semi oxidized + H2O  (cytosol)
   Genes: (fldA [ECW_m0737] and fpr [ECW_m4276] and nrdD [ECW_m4599] and nrdG [ECW_m4598]) or (fldB [ECW_m3148] and fpr [ECW_m4276] and nrdD [ECW_m4599] and nrdG [ECW_m4598]) or (fldA [ECW_m0737] and nrdD [ECW_m4599]) or (fldB [ECW_m3148] and nrdD [ECW_m4599])

130. Nucleoside-diphosphate kinase (ATP:dGDP), EC 2.7.4.6
   ATP + DGDP ⇌ ADP + DGTP  (cytosol)
   Genes: adk [ECW_m0546] or ndk [ECW_m2743]

131. Nucleoside triphosphate tripolyhydrolase, EC 3.1.5.1
   DGTP + H2O → Deoxyguanosine + Inorganic triphosphate  (cytosol)
   Genes: dgt [ECW_m0157]

132. Nucleoside triphosphate pyrophosphorylase (dgtp), EC 3.6.1.-, 3.6.1.19, 3.6.1.9
   DGTP + H2O → DGMP + H+ + Diphosphate  (cytosol)
   Genes: mutT [ECW_m0098] or mazG [ECW_m2990]

133. Deoxyguanylate kinase (dGMP:ATP), EC 2.7.4.13, 2.7.4.12, 2.7.4.8
   ATP + DGMP ⇌ ADP + DGDP  (cytosol)
   Genes: gmk [ECW_m3924]

134. 5'-nucleotidase (dGMP), EC 3.1.3.5, 3.1.3.89
   DGMP + H2O → Deoxyguanosine + Phosphate  (cytosol)
   Genes: yfbR [ECW_m2480] or surE [ECW_m2950]

135. Ribonucleoside-diphosphate reductase (ADP), EC 1.17.4.1
   ADP + Reduced thioredoxin → DADP + H2O + Oxidized thioredoxin  (cytosol)
   Genes: ((nrdA [ECW_m2429] and nrdB [ECW_m2430]) and trxC [ECW_m2811]) or ((nrdA [ECW_m2429] and nrdB [ECW_m2430]) and trxA [ECW_m4079])

136. Ribonucleoside-diphosphate reductase (ADP) (glutaredoxin)
   ADP + Glutaredoxin (reduced) → DADP + Glutaredoxin (oxidized) + H2O  (cytosol)
   Genes: (grxB [ECW_m1171] and (nrdE [ECW_m2872] and nrdF [ECW_m2873])) or (grxC [ECW_m3889] and (nrdE [ECW_m2872] and nrdF [ECW_m2873])) or (grxD [ECW_m1821] and (nrdE [ECW_m2872] and nrdF [ECW_m2873])) or (grxA [ECW_m0957] and (nrdE [ECW_m2872] and nrdF [ECW_m2873]))

137. Ribonucleoside-diphosphate reductase (GDP), EC 1.17.4.1
   GDP + Reduced thioredoxin → DGDP + H2O + Oxidized thioredoxin  (cytosol)
   Genes: ((nrdA [ECW_m2429] and nrdB [ECW_m2430]) and trxA [ECW_m4079]) or ((nrdA [ECW_m2429] and nrdB [ECW_m2430]) and trxC [ECW_m2811])

138. Ribonucleoside-diphosphate reductase (GDP) (glutaredoxin)
   GDP + Glutaredoxin (reduced) → DGDP + Glutaredoxin (oxidized) + H2O  (cytosol)
   Genes: (grxA [ECW_m0957] and (nrdE [ECW_m2872] and nrdF [ECW_m2873])) or (grxC [ECW_m3889] and (nrdE [ECW_m2872] and nrdF [ECW_m2873])) or (grxB [ECW_m1171] and (nrdE [ECW_m2872] and nrdF [ECW_m2873])) or (grxD [ECW_m1821] and (nrdE [ECW_m2872] and nrdF [ECW_m2873]))

139. Ribonucleoside-diphosphate reductase (UDP), EC 1.17.4.1
   Reduced thioredoxin + UDP → DUDP + H2O + Oxidized thioredoxin  (cytosol)
   Genes: ((nrdA [ECW_m2429] and nrdB [ECW_m2430]) and trxA [ECW_m4079]) or ((nrdA [ECW_m2429] and nrdB [ECW_m2430]) and trxC [ECW_m2811])

140. Ribonucleoside-diphosphate reductase (UDP) (glutaredoxin)
   Glutaredoxin (reduced) + UDP → DUDP + Glutaredoxin (oxidized) + H2O  (cytosol)
   Genes: (grxA [ECW_m0957] and (nrdE [ECW_m2872] and nrdF [ECW_m2873])) or (grxB [ECW_m1171] and (nrdE [ECW_m2872] and nrdF [ECW_m2873])) or (grxC [ECW_m3889] and (nrdE [ECW_m2872] and nrdF [ECW_m2873])) or (grxD [ECW_m1821] and (nrdE [ECW_m2872] and nrdF [ECW_m2873]))

Subsystem: Nucleotide Salvage Pathway